Reaction: Medium-chain fatty acid + ATP + Acyl-carrier protein = Medium-chain acyl-[acyl-carrier protein] + diphosphate + AMP
Not balanced or not checked.
Compounds:
- Medium-chain fatty acid (MNXM1089636; keggC:C21925), C3H5O2*, charge 0, SMILES [*]CCC(=O)O
- ATP (MNXM3; chebi:30616), C10H12N5O13P3, charge -4, SMILES NC1=NC=NC2=C1N=CN2[C@@H]1O[C@H](COP(=O)([O-])OP(=O)([O-])OP(=O)([O-])[O-])[C@@H](O)[C@H]1O
- Acyl-carrier protein (MNXM740694; keggC:C00229), H4S*, charge 0, SMILES [H]S[*]([H])([H])[H]
- Medium-chain acyl-[acyl-carrier protein] (MNXM1089638; keggC:C21927), C3H4OS*2, charge 0, SMILES [*]CCC(=O)S[*]
- diphosphate (MNXM11; chebi:33019), HO7P2, charge -3, SMILES [H]OP(=O)([O-])OP(=O)([O-])[O-]
- AMP (MNXM728294; chebi:456215), C10H12N5O7P, charge -2, SMILES NC1=NC=NC2=C1N=CN2[C@@H]1O[C@H](COP(=O)([O-])[O-])[C@@H](O)[C@H]1O

The same reaction in each source database:
- KEGG: ATP + Medium-chain fatty acid + Acyl-carrier protein <=> AMP + Diphosphate + Medium-chain acyl-[acyl-carrier protein]

Names: medium-chain-fatty-acid:[acyl-carrier protein] ligase (AMP-forming); medium-chain-fatty-acid--[acyl-carrier-protein] ligase
EC numbers: 6.2.1.47 (medium-chain-fatty-acid--[acyl-carrier-protein] ligase)
Source identifiers: KEGG R12148
MetaNetX MNXR163676
